Curated chemical-gene interactions, Comparative Toxicogenomics Database
Organism: Homo sapiens

The compound results in decreased activity of protein:
- CES1 (PMID 35278473)
- CYP2C9 (PMID 35583123)

Interactions in context:
- the compound inhibits the reaction [[CES1 protein results in increased metabolism of Oseltamivir] which results in increased abundance of oseltamivir carboxylate] (PMID 35278473)
- the compound inhibits the reaction [CYP2C9 protein results in increased hydroxylation of Diclofenac] (PMID 35583123)
- NADP promotes the reaction [the compound results in decreased activity of CYP2C9 protein] (PMID 35583123)
- potassium ferricyanide affects the reaction [the compound results in decreased activity of CYP2C9 protein] (PMID 35583123)
- Sulfaphenazole inhibits the reaction [the compound results in decreased activity of CYP2C9 protein] (PMID 35583123)

Compound: methysticin (MeSH C076881)
